fumonisin B1 (part 1 of 2)
Sus scrofa, Comparative Toxicogenomics Database, MeSH C056933

Fumonisin B1 results in increased expression of mRNA:
- AGER, CASP10, CASP3, CASP8, CHUK, MAP3K14, MAPK10, MAPK8, MAPK9, NFKB1, TRADD, TRAF2 (PMID 32198028)
- DNM1L, LCN2, MAP1LC3B, MFN2, MLKL, NTN1, OPA1, PINK1, PRKN, RIPK1, RIPK3, SQSTM1 (PMID 38705344)
- CXCL8, IL1A, IL1B, IL6, TNF (PMID 23688591)
- BAX, CASP9, SPP1 (PMID 33905761)
- CCL2, CCL20 (PMID 30708112)
- APAF1 (PMID 36397609)
- MUC2 (PMID 31557363)
- SLC15A1 (PMID 33443779)
- TP53 (PMID 29109043)

Fumonisin B1 results in decreased expression of mRNA:
- SLC1A1, SLC27A4, SLC2A2, SLC7A1, SLC7A7 (PMID 33443779)
- CLDN1, MUC1, OCLN, TJP1 (PMID 31557363)
- CCL2, IL1A, IL6 (PMID 23688591)
- NFE2L1, PPARGC1A, TFAM (PMID 38705344)
- NQO1, SOD1 (PMID 37955343)
- BCL2 (PMID 33905761)

Fumonisin B1 results in increased expression of protein:
- MLKL, PINK1, PRKN, RIPK1, RIPK3, SQSTM1 (PMID 38705344)
- CASP3, MAPK8, NFKB1, TNF (PMID 32198028)
- BAX, CASP9 (PMID 33905761)
- APAF1 (PMID 36397609)

Fumonisin B1 results in decreased expression of protein:
- CLDN1, OCLN, TJP1 (PMID 31557363)
- NFE2L2, NQO1, SOD1 (PMID 37955343)
- BCL2 (PMID 33905761)

Fumonisin B1 results in increased expression of protein modified form:
- CASP3, CASP9 (PMID 33905761)

Fumonisin B1 results in increased phosphorylation of protein:
- MAPK1, MAPK3 (PMID 31557363)

Fumonisin B1 results in increased cleavage of protein:
- CASP3 (PMID 37955343)

Fumonisin B1 metabolite results in increased expression of mRNA:
- CCL2 (PMID 30708112)

Fumonisin B1 metabolite results in decreased expression of protein:
- IFNG (PMID 30708112)

Interactions in context:
- fumonisin B1 promotes the reaction [ochratoxin A results in increased expression of APAF1 mRNA] (PMID 36397609)
- fumonisin B1 promotes the reaction [ochratoxin A results in increased expression of APAF1 protein] (PMID 36397609)
- Acetylcysteine inhibits the reaction [[fumonisin B1 co-treated with ochratoxin A] results in increased expression of BAX mRNA] (PMID 33905761)
- Acetylcysteine inhibits the reaction [[fumonisin B1 co-treated with ochratoxin A] results in increased expression of BAX protein] (PMID 33905761)
- [fumonisin B1 co-treated with ochratoxin A] results in increased expression of BAX mRNA (PMID 33905761)
- [fumonisin B1 co-treated with ochratoxin A] results in increased expression of BAX protein (PMID 33905761)
- fumonisin B1 promotes the reaction [ochratoxin A results in increased expression of BAX mRNA] (PMID 33905761, 36397609)
- fumonisin B1 promotes the reaction [ochratoxin A results in increased expression of BAX protein] (PMID 33905761, 36397609)
- ochratoxin A promotes the reaction [fumonisin B1 results in increased expression of BAX mRNA] (PMID 33905761)
- ochratoxin A promotes the reaction [fumonisin B1 results in increased expression of BAX protein] (PMID 33905761)
- pyrazolanthrone inhibits the reaction [[fumonisin B1 co-treated with ochratoxin A] results in increased expression of BAX mRNA] (PMID 33905761)
- Resveratrol inhibits the reaction [fumonisin B1 results in increased expression of BAX protein] (PMID 37955343)
- [Acetylcysteine co-treated with fumonisin B1 co-treated with deoxynivalenol] results in increased expression of BCL2 protein (PMID 29109043)
- [Acetylcysteine co-treated with fumonisin B1] results in increased expression of BCL2 protein (PMID 29109043)
- [Acetylcysteine co-treated with Zearalenone co-treated with fumonisin B1] results in increased expression of BCL2 protein (PMID 29109043)
- Acetylcysteine inhibits the reaction [[fumonisin B1 co-treated with deoxynivalenol] results in decreased expression of BCL2 mRNA] (PMID 29109043)
- Acetylcysteine inhibits the reaction [[fumonisin B1 co-treated with ochratoxin A] results in decreased expression of BCL2 mRNA] (PMID 33905761)
- Acetylcysteine inhibits the reaction [[fumonisin B1 co-treated with ochratoxin A] results in decreased expression of BCL2 protein] (PMID 33905761)
- Acetylcysteine inhibits the reaction [[fumonisin B1 co-treated with Zearalenone] results in decreased expression of BCL2 mRNA] (PMID 29109043)
- Acetylcysteine inhibits the reaction [fumonisin B1 promotes the reaction [Zearalenone results in decreased expression of BCL2 mRNA]] (PMID 29109043)
- [fumonisin B1 co-treated with deoxynivalenol] results in decreased expression of BCL2 mRNA (PMID 29109043)
- [fumonisin B1 co-treated with ochratoxin A] results in decreased expression of BCL2 mRNA (PMID 33905761)
- [fumonisin B1 co-treated with ochratoxin A] results in decreased expression of BCL2 protein (PMID 33905761)
- [fumonisin B1 co-treated with Zearalenone co-treated with deoxynivalenol] results in decreased expression of BCL2 protein (PMID 29109043)
- [fumonisin B1 co-treated with Zearalenone] results in decreased expression of BCL2 mRNA (PMID 29109043)
- fumonisin B1 inhibits the reaction [deoxynivalenol results in decreased expression of BCL2 protein] (PMID 29109043)
- fumonisin B1 inhibits the reaction [Zearalenone inhibits the reaction [deoxynivalenol results in decreased expression of BCL2 mRNA]] (PMID 29109043)
- fumonisin B1 promotes the reaction [ochratoxin A results in decreased expression of BCL2 mRNA] (PMID 33905761, 36397609)
- fumonisin B1 promotes the reaction [ochratoxin A results in decreased expression of BCL2 protein] (PMID 33905761, 36397609)
- fumonisin B1 promotes the reaction [Zearalenone results in decreased expression of BCL2 mRNA] (PMID 29109043)
- ochratoxin A promotes the reaction [fumonisin B1 results in decreased expression of BCL2 mRNA] (PMID 33905761)
- ochratoxin A promotes the reaction [fumonisin B1 results in decreased expression of BCL2 protein] (PMID 33905761)
- pyrazolanthrone inhibits the reaction [[fumonisin B1 co-treated with ochratoxin A] results in decreased expression of BCL2 mRNA] (PMID 33905761)
- Zearalenone inhibits the reaction [fumonisin B1 inhibits the reaction [deoxynivalenol results in decreased expression of BCL2 protein]] (PMID 29109043)
- Zearalenone inhibits the reaction [fumonisin B1 promotes the reaction [Zearalenone results in decreased expression of BCL2 mRNA]] (PMID 29109043)
- N-(1,2,3,5,6,7-hexahydro-S-indacen-4-ylcarbamoyl)-4-(2-hydroxy-2-propanyl)-2-furansulfonamide inhibits the reaction [[fumonisin B1 co-treated with deoxynivalenol] results in increased expression of CASP1 mRNA] (PMID 36309173)
- N-(1,2,3,5,6,7-hexahydro-S-indacen-4-ylcarbamoyl)-4-(2-hydroxy-2-propanyl)-2-furansulfonamide inhibits the reaction [[fumonisin B1 co-treated with deoxynivalenol] results in increased expression of CASP1 protein] (PMID 36309173)
- 3-(4-methylphenylsulfonyl)-2-propenenitrile inhibits the reaction [fumonisin B1 results in increased expression of CASP10 mRNA] (PMID 32198028)
- 3-(4-methylphenylsulfonyl)-2-propenenitrile inhibits the reaction [fumonisin B1 results in increased expression of CASP3 mRNA] (PMID 32198028)
- 3-(4-methylphenylsulfonyl)-2-propenenitrile inhibits the reaction [fumonisin B1 results in increased expression of CASP3 protein] (PMID 32198028)
- Acetylcysteine inhibits the reaction [deoxynivalenol promotes the reaction [[fumonisin B1 co-treated with Zearalenone] results in increased expression of CASP3 mRNA]] (PMID 29109043)
- Acetylcysteine inhibits the reaction [[fumonisin B1 co-treated with ochratoxin A] results in increased expression of CASP3 mRNA] (PMID 33905761)
- Acetylcysteine inhibits the reaction [[fumonisin B1 co-treated with ochratoxin A] results in increased expression of CASP3 protein] (PMID 33905761)
- Acetylcysteine inhibits the reaction [[fumonisin B1 co-treated with ochratoxin A] results in increased expression of CASP3 protein modified form] (PMID 33905761)
- Acetylcysteine inhibits the reaction [[fumonisin B1 co-treated with Zearalenone] promotes the reaction [deoxynivalenol results in increased expression of CASP3 protein]] (PMID 29109043)
- Acetylcysteine inhibits the reaction [[fumonisin B1 co-treated with Zearalenone] results in increased expression of CASP3 protein] (PMID 29109043)
- Acetylcysteine inhibits the reaction [Zearalenone promotes the reaction [[fumonisin B1 co-treated with deoxynivalenol] results in increased expression of CASP3 mRNA]] (PMID 29109043)
- deoxynivalenol promotes the reaction [[fumonisin B1 co-treated with Zearalenone] results in increased expression of CASP3 mRNA] (PMID 29109043)
- [fumonisin B1 co-treated with deoxynivalenol] results in increased expression of CASP3 mRNA (PMID 29109043)
- [fumonisin B1 co-treated with deoxynivalenol] results in increased expression of CASP3 protein (PMID 29109043)
- [fumonisin B1 co-treated with ochratoxin A] results in increased expression of CASP3 mRNA (PMID 33905761)
- [fumonisin B1 co-treated with ochratoxin A] results in increased expression of CASP3 protein (PMID 33905761)
- [fumonisin B1 co-treated with ochratoxin A] results in increased expression of CASP3 protein modified form (PMID 33905761)
- [fumonisin B1 co-treated with Zearalenone] promotes the reaction [deoxynivalenol results in increased expression of CASP3 protein] (PMID 29109043)
- [fumonisin B1 co-treated with Zearalenone] results in increased expression of CASP3 mRNA (PMID 29109043)
- [fumonisin B1 co-treated with Zearalenone] results in increased expression of CASP3 protein (PMID 29109043)
- fumonisin B1 promotes the reaction [deoxynivalenol promotes the reaction [Zearalenone results in increased expression of CASP3 mRNA]] (PMID 29109043)
- fumonisin B1 promotes the reaction [ochratoxin A results in increased cleavage of CASP3 protein] (PMID 36397609)
- fumonisin B1 promotes the reaction [ochratoxin A results in increased expression of CASP3 mRNA] (PMID 33905761, 36397609)
- fumonisin B1 promotes the reaction [ochratoxin A results in increased expression of CASP3 protein] (PMID 33905761)
- fumonisin B1 promotes the reaction [ochratoxin A results in increased expression of CASP3 protein modified form] (PMID 33905761)
- fumonisin B1 promotes the reaction [Zearalenone promotes the reaction [deoxynivalenol results in increased expression of CASP3 mRNA]] (PMID 29109043)
- ochratoxin A promotes the reaction [fumonisin B1 results in increased expression of CASP3 mRNA] (PMID 33905761)
- ochratoxin A promotes the reaction [fumonisin B1 results in increased expression of CASP3 protein] (PMID 33905761)
- ochratoxin A promotes the reaction [fumonisin B1 results in increased expression of CASP3 protein modified form] (PMID 33905761)
- pyrazolanthrone inhibits the reaction [[fumonisin B1 co-treated with ochratoxin A] results in increased expression of CASP3 mRNA] (PMID 33905761)
- pyrazolanthrone inhibits the reaction [[fumonisin B1 co-treated with ochratoxin A] results in increased expression of CASP3 protein] (PMID 33905761)
- pyrazolanthrone inhibits the reaction [[fumonisin B1 co-treated with ochratoxin A] results in increased expression of CASP3 protein modified form] (PMID 33905761)
- Resveratrol inhibits the reaction [fumonisin B1 results in increased cleavage of CASP3 protein] (PMID 37955343)
- Zearalenone promotes the reaction [[fumonisin B1 co-treated with deoxynivalenol] results in increased expression of CASP3 mRNA] (PMID 29109043)
- 3-(4-methylphenylsulfonyl)-2-propenenitrile inhibits the reaction [fumonisin B1 results in increased expression of CASP8 mRNA] (PMID 32198028)
- Acetylcysteine inhibits the reaction [[fumonisin B1 co-treated with ochratoxin A] results in increased expression of CASP9 mRNA] (PMID 33905761)
- Acetylcysteine inhibits the reaction [[fumonisin B1 co-treated with ochratoxin A] results in increased expression of CASP9 protein] (PMID 33905761)
- Acetylcysteine inhibits the reaction [[fumonisin B1 co-treated with ochratoxin A] results in increased expression of CASP9 protein modified form] (PMID 33905761)
- [fumonisin B1 co-treated with ochratoxin A] results in increased expression of CASP9 mRNA (PMID 33905761)
- [fumonisin B1 co-treated with ochratoxin A] results in increased expression of CASP9 protein (PMID 33905761)
- [fumonisin B1 co-treated with ochratoxin A] results in increased expression of CASP9 protein modified form (PMID 33905761)
- fumonisin B1 promotes the reaction [ochratoxin A results in increased expression of CASP9 mRNA] (PMID 33905761, 36397609)
- fumonisin B1 promotes the reaction [ochratoxin A results in increased expression of CASP9 protein] (PMID 33905761)
- fumonisin B1 promotes the reaction [ochratoxin A results in increased expression of CASP9 protein modified form] (PMID 33905761)
- ochratoxin A promotes the reaction [fumonisin B1 results in increased expression of CASP9 mRNA] (PMID 33905761)
- ochratoxin A promotes the reaction [fumonisin B1 results in increased expression of CASP9 protein] (PMID 33905761)
- ochratoxin A promotes the reaction [fumonisin B1 results in increased expression of CASP9 protein modified form] (PMID 33905761)
- pyrazolanthrone inhibits the reaction [[fumonisin B1 co-treated with ochratoxin A] results in increased expression of CASP9 mRNA] (PMID 33905761)
- pyrazolanthrone inhibits the reaction [[fumonisin B1 co-treated with ochratoxin A] results in increased expression of CASP9 protein] (PMID 33905761)
- pyrazolanthrone inhibits the reaction [[fumonisin B1 co-treated with ochratoxin A] results in increased expression of CASP9 protein modified form] (PMID 33905761)
- [deoxynivalenol co-treated with fumonisin B1] results in increased expression of CCL2 mRNA (PMID 23688591)
- [deoxynivalenol co-treated with nivalenol co-treated with fumonisin B1] results in increased expression of CCL2 mRNA (PMID 23688591)
- [deoxynivalenol co-treated with nivalenol co-treated with Zearalenone co-treated with fumonisin B1] results in increased expression of CCL2 mRNA (PMID 23688591)
- [deoxynivalenol co-treated with Zearalenone co-treated with fumonisin B1] results in increased expression of CCL2 mRNA (PMID 23688591)
- fumonisin B1 metabolite inhibits the reaction [[deoxynivalenol co-treated with Lipopolysaccharides] results in increased expression of CCL2 mRNA] (PMID 30708112)
- fumonisin B1 promotes the reaction [[deoxynivalenol co-treated with Lipopolysaccharides] results in increased expression of CCL2 mRNA] (PMID 30708112)
- [nivalenol co-treated with fumonisin B1] results in increased expression of CCL2 mRNA (PMID 23688591)
- [Zearalenone co-treated with fumonisin B1] results in increased expression of CCL2 mRNA (PMID 23688591)
- fumonisin B1 metabolite inhibits the reaction [[deoxynivalenol co-treated with Lipopolysaccharides] results in increased expression of CCL20 mRNA] (PMID 30708112)
- fumonisin B1 promotes the reaction [[deoxynivalenol co-treated with Lipopolysaccharides] results in increased expression of CCL20 mRNA] (PMID 30708112)
- Resveratrol inhibits the reaction [fumonisin B1 results in decreased expression of CLDN1 mRNA] (PMID 37955343)
- Resveratrol inhibits the reaction [fumonisin B1 results in decreased expression of CLDN1 protein] (PMID 37955343)
- [deoxynivalenol co-treated with fumonisin B1] results in increased expression of CXCL8 mRNA (PMID 23688591)
- [deoxynivalenol co-treated with nivalenol co-treated with fumonisin B1] results in increased expression of CXCL8 mRNA (PMID 23688591)
- [deoxynivalenol co-treated with nivalenol co-treated with Zearalenone co-treated with fumonisin B1] results in increased expression of CXCL8 mRNA (PMID 23688591)
- [deoxynivalenol co-treated with Zearalenone co-treated with fumonisin B1] results in increased expression of CXCL8 mRNA (PMID 23688591)
- fumonisin B1 metabolite inhibits the reaction [[deoxynivalenol co-treated with Lipopolysaccharides] results in increased expression of CXCL8 mRNA] (PMID 30708112)
- fumonisin B1 promotes the reaction [[deoxynivalenol co-treated with Lipopolysaccharides] results in increased expression of CXCL8 mRNA] (PMID 30708112)
- [nivalenol co-treated with fumonisin B1] results in increased expression of CXCL8 mRNA (PMID 23688591)
- [nivalenol co-treated with Zearalenone co-treated with fumonisin B1] results in increased expression of CXCL8 mRNA (PMID 23688591)
- [Zearalenone co-treated with fumonisin B1] results in increased expression of CXCL8 mRNA (PMID 23688591)
- Acetylcysteine inhibits the reaction [deoxynivalenol promotes the reaction [[Zearalenone co-treated with fumonisin B1] results in increased expression of CYCS mRNA]] (PMID 29109043)
- Acetylcysteine inhibits the reaction [fumonisin B1 promotes the reaction [deoxynivalenol promotes the reaction [Zearalenone results in increased expression of CYCS mRNA]]] (PMID 29109043)
- Acetylcysteine inhibits the reaction [Zearalenone promotes the reaction [[deoxynivalenol co-treated with fumonisin B1] results in increased expression of CYCS mRNA]] (PMID 29109043)
- [deoxynivalenol co-treated with fumonisin B1] results in increased expression of CYCS mRNA (PMID 29109043)
- deoxynivalenol promotes the reaction [[Zearalenone co-treated with fumonisin B1] results in increased expression of CYCS mRNA] (PMID 29109043)
- fumonisin B1 promotes the reaction [deoxynivalenol promotes the reaction [Zearalenone results in increased expression of CYCS mRNA]] (PMID 29109043)
- fumonisin B1 promotes the reaction [ochratoxin A results in increased expression of CYCS mRNA] (PMID 36397609)
- [Zearalenone co-treated with fumonisin B1] results in increased expression of CYCS mRNA (PMID 29109043)
- Zearalenone promotes the reaction [[deoxynivalenol co-treated with fumonisin B1] results in increased expression of CYCS mRNA] (PMID 29109043)
- 3-(2,4-dichloro-5-methoxyphenyl)-2-sulfanyl-4(3H)-quinazolinone inhibits the reaction [fumonisin B1 results in increased expression of DNM1L mRNA] (PMID 38705344)
- belnacasan inhibits the reaction [[fumonisin B1 co-treated with deoxynivalenol] results in increased expression of GSDMD mRNA] (PMID 36309173)
- belnacasan inhibits the reaction [[fumonisin B1 co-treated with deoxynivalenol] results in increased expression of GSDMD protein] (PMID 36309173)
- N-(1,2,3,5,6,7-hexahydro-S-indacen-4-ylcarbamoyl)-4-(2-hydroxy-2-propanyl)-2-furansulfonamide inhibits the reaction [[fumonisin B1 co-treated with deoxynivalenol] results in increased expression of GSDMD mRNA] (PMID 36309173)
- N-(1,2,3,5,6,7-hexahydro-S-indacen-4-ylcarbamoyl)-4-(2-hydroxy-2-propanyl)-2-furansulfonamide inhibits the reaction [[fumonisin B1 co-treated with deoxynivalenol] results in increased expression of GSDMD protein] (PMID 36309173)
- Acetylcysteine inhibits the reaction [fumonisin B1 promotes the reaction [deoxynivalenol results in decreased activity of GSR protein]] (PMID 29109043)
- Acetylcysteine inhibits the reaction [fumonisin B1 promotes the reaction [Zearalenone promotes the reaction [deoxynivalenol results in decreased activity of GSR protein]]] (PMID 29109043)
- Acetylcysteine inhibits the reaction [Zearalenone promotes the reaction [fumonisin B1 promotes the reaction [deoxynivalenol results in decreased activity of GSR protein]]] (PMID 29109043)
- fumonisin B1 promotes the reaction [deoxynivalenol results in decreased activity of GSR protein] (PMID 29109043)
- fumonisin B1 promotes the reaction [Zearalenone promotes the reaction [deoxynivalenol results in decreased activity of GSR protein]] (PMID 29109043)
- Zearalenone promotes the reaction [fumonisin B1 promotes the reaction [deoxynivalenol results in decreased activity of GSR protein]] (PMID 29109043)
- [fumonisin B1 co-treated with ochratoxin A] results in increased expression of HAVCR1 mRNA (PMID 33905761)
- fumonisin B1 inhibits the reaction [[deoxynivalenol co-treated with Lipopolysaccharides] results in increased expression of IL17A protein] (PMID 30708112)
- fumonisin B1 metabolite inhibits the reaction [[deoxynivalenol co-treated with Lipopolysaccharides] results in increased expression of IL17A protein] (PMID 30708112)
- belnacasan inhibits the reaction [[fumonisin B1 co-treated with deoxynivalenol] results in increased expression of IL18 mRNA] (PMID 36309173)
- belnacasan inhibits the reaction [[fumonisin B1 co-treated with deoxynivalenol] results in increased expression of IL18 protein] (PMID 36309173)
- N-(1,2,3,5,6,7-hexahydro-S-indacen-4-ylcarbamoyl)-4-(2-hydroxy-2-propanyl)-2-furansulfonamide inhibits the reaction [[fumonisin B1 co-treated with deoxynivalenol] results in increased expression of IL18 mRNA] (PMID 36309173)
- N-(1,2,3,5,6,7-hexahydro-S-indacen-4-ylcarbamoyl)-4-(2-hydroxy-2-propanyl)-2-furansulfonamide inhibits the reaction [[fumonisin B1 co-treated with deoxynivalenol] results in increased expression of IL18 protein] (PMID 36309173)
- [deoxynivalenol co-treated with fumonisin B1] results in decreased expression of IL1A mRNA (PMID 23688591)
- [deoxynivalenol co-treated with nivalenol co-treated with fumonisin B1] results in increased expression of IL1A mRNA (PMID 23688591)
- [deoxynivalenol co-treated with nivalenol co-treated with Zearalenone co-treated with fumonisin B1] results in increased expression of IL1A mRNA (PMID 23688591)
- [deoxynivalenol co-treated with Zearalenone co-treated with fumonisin B1] results in increased expression of IL1A mRNA (PMID 23688591)
- [nivalenol co-treated with fumonisin B1] results in increased expression of IL1A mRNA (PMID 23688591)
- [nivalenol co-treated with Zearalenone co-treated with fumonisin B1] results in increased expression of IL1A mRNA (PMID 23688591)
- [Zearalenone co-treated with fumonisin B1] results in increased expression of IL1A mRNA (PMID 23688591)
- belnacasan inhibits the reaction [[fumonisin B1 co-treated with deoxynivalenol] results in increased expression of IL1B mRNA] (PMID 36309173)
- belnacasan inhibits the reaction [[fumonisin B1 co-treated with deoxynivalenol] results in increased expression of IL1B protein] (PMID 36309173)
- [deoxynivalenol co-treated with fumonisin B1] results in increased expression of IL1B mRNA (PMID 23688591)
- [deoxynivalenol co-treated with nivalenol co-treated with fumonisin B1] results in increased expression of IL1B mRNA (PMID 23688591)
- [deoxynivalenol co-treated with nivalenol co-treated with Zearalenone co-treated with fumonisin B1] results in increased expression of IL1B mRNA (PMID 23688591)
- [deoxynivalenol co-treated with Zearalenone co-treated with fumonisin B1] results in increased expression of IL1B mRNA (PMID 23688591)
- N-(1,2,3,5,6,7-hexahydro-S-indacen-4-ylcarbamoyl)-4-(2-hydroxy-2-propanyl)-2-furansulfonamide inhibits the reaction [[fumonisin B1 co-treated with deoxynivalenol] results in increased expression of IL1B mRNA] (PMID 36309173)
- N-(1,2,3,5,6,7-hexahydro-S-indacen-4-ylcarbamoyl)-4-(2-hydroxy-2-propanyl)-2-furansulfonamide inhibits the reaction [[fumonisin B1 co-treated with deoxynivalenol] results in increased expression of IL1B protein] (PMID 36309173)
- necrostatin-1 inhibits the reaction [fumonisin B1 results in increased expression of IL1B mRNA] (PMID 38705344)
- [nivalenol co-treated with fumonisin B1] results in increased expression of IL1B mRNA (PMID 23688591)
- [nivalenol co-treated with Zearalenone co-treated with fumonisin B1] results in increased expression of IL1B mRNA (PMID 23688591)
- Resveratrol inhibits the reaction [fumonisin B1 results in increased expression of IL1B mRNA] (PMID 37955343)
- [Zearalenone co-treated with fumonisin B1] results in increased expression of IL1B mRNA (PMID 23688591)
- [deoxynivalenol co-treated with fumonisin B1] results in increased expression of IL6 mRNA (PMID 23688591)
- [deoxynivalenol co-treated with nivalenol co-treated with fumonisin B1] results in increased expression of IL6 mRNA (PMID 23688591)
- [deoxynivalenol co-treated with nivalenol co-treated with Zearalenone co-treated with fumonisin B1] results in increased expression of IL6 mRNA (PMID 23688591)
- [deoxynivalenol co-treated with Zearalenone co-treated with fumonisin B1] results in increased expression of IL6 mRNA (PMID 23688591)
- necrostatin-1 inhibits the reaction [fumonisin B1 results in increased expression of IL6 mRNA] (PMID 38705344)
- [nivalenol co-treated with fumonisin B1] results in decreased expression of IL6 mRNA (PMID 23688591)
- [nivalenol co-treated with fumonisin B1] results in increased expression of IL6 mRNA (PMID 23688591)
